# Glutathione S-transferase A1 (GSTA1, UniProt P08263)

Organism: Homo sapiens
EC: 2.5.1.18
Copies in the complex: 2

## Reactions catalysed
Aldophosphamide + Glutathione => 4-Glutathionyl cyclophosphamide + Water
Decachlorobiphenyl => GS-PCB209 + GS-PCB209b + GS-PBC209c + GS-PCB2019d

## Function
Conjugation of reduced glutathione to a wide number of exogenous and endogenous hydrophobic electrophiles.